MRPL43: innate immunity interactions
Curated in InnateDB. Organism: Homo sapiens.

CDK2 interacts with MRPL43 (physical association). coimmunoprecipitation, embryonic stem cell line, PMID 21319273
Phosphorylation of MRPL43 by SRPK1 (phosphorylation reaction; SRPK1 as enzyme, MRPL43 as enzyme target). protein kinase assay, PMID 23602568